Organism: Chlamydia abortus (strain DSM 27085 / S26/3) (Chlamydophila abortus)

Member: Bifunctional protein FolD, gene folD (CAB434), UniProt Q5L644, EC 1.5.1.5, 3.5.4.9
  (6R)-5,10-methylene-5,6,7,8-tetrahydrofolate + NADP(+) = (6R)-5,10-methenyltetrahydrofolate + NADPH [RHEA:22812]
  (6R)-5,10-methenyltetrahydrofolate + H2O = (6R)-10-formyltetrahydrofolate + H(+) [RHEA:23700]
  Function: Catalyzes the oxidation of 5,10-methylenetetrahydrofolate to 5,10-methenyltetrahydrofolate and then the hydrolysis of 5,10-methenyltetrahydrofolate to 10-formyltetrahydrofolate.
  Evidence for the pathway: by sequence model
Member: Serine hydroxymethyltransferase, gene glyA (CAB220), UniProt Q5L6P4, EC 2.1.2.1
  (6R)-5,10-methylene-5,6,7,8-tetrahydrofolate + glycine + H2O = (6S)-5,6,7,8-tetrahydrofolate + L-serine [RHEA:15481]
  Cofactors: pyridoxal 5'-phosphate
  Location: Cytoplasm
  Function: Catalyzes the reversible interconversion of serine and glycine with tetrahydrofolate (THF) serving as the one-carbon carrier. This reaction serves as the major source of one-carbon groups required for the biosynthesis of purines, thymidylate, methionine, and other important biomolecules. Also exhibits THF-independent aldolase activity toward beta-hydroxyamino acids, producing glycine and aldehydes, via a retro-aldol mechanism.
  Evidence for the pathway: by sequence model

Pathway: tetrahydrofolate interconversion (one-carbon metabolism) in Chlamydia abortus (strain DSM 27085 / S26/3) (Chlamydophila abortus).
